Increased inflammatory immune responses leads to Increase, the risk of acute respiratory failure
Key event relationship 2062, AOP-Wiki
Upstream event: Increased inflammatory immune responses
Downstream event: Increase, the risk of acute respiratory failure

Part of:
- Binding of SARS-CoV-2 to ACE2 receptor leading to acute respiratory distress associated mortality (AOP 320)